# KIF3 complex variant AB-KAP3
Organism: Mus musculus
Complex Portal accession: CPX-3204
Also called: heterotrimeric kinesin-2 motor complex KIF3; cytoplasmic motor protein complex KIF3
Assembly: Heterotrimer

Cytoplasmic, kinesin-2 motor complex involved in tethering the chromosomes to the spindle pole and in chromosome movement. Microtubule-based anterograde translocator for membranous organelles. Exhibits plus end-directed microtubule sliding activity (in vitro). This trimeric kinesin motor complex may regulate the membrane binding of the KIF3A/KIF3B dimer (CPX-3203).

Properties: KIFA3 (KAP3) binds to the tail domain of the KIF3A/KIF3B heterodimer (CPX-3203) to form the heterotrimeric KIF3 complex.

Gene Ontology: chromosome movement towards spindle pole (GO:0051305); intraciliary anterograde transport (GO:0035720); plus-end-directed vesicle transport along microtubule (GO:0072383); kinesin complex (GO:0005871); plus-end-directed microtubule motor activity (GO:0008574); microtubule binding (GO:0008017); ATP binding (GO:0005524)

Components:
1. Kif3a (Kinesin-like protein KIF3A, UniProt P28741), 1 copy
2. Kifap3 (Kinesin-associated protein 3, UniProt P70188), 1 copy
3. Kif3b (Kinesin-like protein KIF3B, UniProt Q61771), 1 copy

Evidence: biological system reconstruction evidence based on orthology evidence used in manual assertion (ECO:0005544)
References: PMID 23750925